Organism: Azoarcus olearius

Sub-pathway: CO(2) and NH(3) from urea (urease route)
Step 1 of 1: Urease subunit gamma, gene ureA (azo3507), UniProt A1KBB7, EC 3.5.1.5
  urea + 2 H2O + H(+) = hydrogencarbonate + 2 NH4(+) [RHEA:20557]
  Location: Cytoplasm
  Evidence for the pathway: by sequence model
Step 1 of 1: Urease subunit beta, gene ureB (azo3505), UniProt A1KBB5, EC 3.5.1.5
  urea + 2 H2O + H(+) = hydrogencarbonate + 2 NH4(+) [RHEA:20557]
  Location: Cytoplasm
  Evidence for the pathway: by sequence model
Step 1 of 1: Urease subunit alpha, gene ureC (azo3504), UniProt A1KBB4, EC 3.5.1.5
  urea + 2 H2O + H(+) = hydrogencarbonate + 2 NH4(+) [RHEA:20557]
  Cofactors: Ni cation
  Location: Cytoplasm
  Evidence for the pathway: by sequence model

Pathway: urea degradation (nitrogen metabolism) in Azoarcus olearius.
